1,2-Dimethylhydrazine (part 4 of 4)
Rattus norvegicus, Comparative Toxicogenomics Database, MeSH D019813

- Folic Acid inhibits the reaction [1,2-Dimethylhydrazine results in decreased methylation of TP53 exon] (PMID 8863662)
- Vanadium inhibits the reaction [1,2-Dimethylhydrazine results in increased expression of TP53 protein] (PMID 18155637)
- [1,2-Dimethylhydrazine co-treated with morin] results in increased expression of TXNRD1 mRNA (PMID 32028820)
- [1,2-Dimethylhydrazine co-treated with morin] results in increased expression of UGT1A5 mRNA (PMID 32028820)
- Artesunate inhibits the reaction [1,2-Dimethylhydrazine results in increased expression of VEGFA protein] (PMID 29031619)
- Aspirin inhibits the reaction [1,2-Dimethylhydrazine results in increased expression of VEGFA protein] (PMID 29031619)
- p-coumaric acid inhibits the reaction [1,2-Dimethylhydrazine results in increased expression of VEGFA protein] (PMID 29879413)

Effects on cell and tissue processes:
- 1,2-Dimethylhydrazine results in increased angiogenesis, in Colon (PMID 32028820)
- morin inhibits the reaction [1,2-Dimethylhydrazine results in increased angiogenesis], in Colon (PMID 32028820)
- [1,2-Dimethylhydrazine co-treated with Artesunate] results in increased apoptotic DNA fragmentation, in Colon (PMID 29031619)
- 1,2-Dimethylhydrazine results in decreased apoptotic process, in Colon (PMID 21427588)
- 1,2-Dimethylhydrazine results in increased apoptotic process, in Colon, Cells (PMID 9484814)
- 1,2-Dimethylhydrazine results in increased apoptotic process, in Colon (PMID 27840820, 32387197)
- 1,2-Dimethylhydrazine results in increased apoptotic process, in Liver (PMID 32387197)
- APC protein affects the reaction [1,2-Dimethylhydrazine results in increased apoptotic process], in Colon (PMID 27840820)
- Aspirin promotes the reaction [1,2-Dimethylhydrazine results in increased apoptotic process], in Colon, Cells (PMID 9484814)
- Diclofenac inhibits the reaction [1,2-Dimethylhydrazine results in decreased apoptotic process], in Colon (PMID 21427588)
- Sodium Salicylate promotes the reaction [1,2-Dimethylhydrazine results in increased apoptotic process], in Colon, Cells (PMID 9484814)
- 1,2-Dimethylhydrazine affects calcium-mediated signaling, in Colon (PMID 21427588)
- Diclofenac affects the reaction [1,2-Dimethylhydrazine affects calcium-mediated signaling], in Colon (PMID 21427588)
- 1,2-Dimethylhydrazine affects cAMP metabolic process, in Colon, Intracellular Space (PMID 34627785)
- [1,2-Dimethylhydrazine affects cAMP metabolic process] which results in decreased abundance of Cyclic AMP, in Colon, Intracellular Space (PMID 34627785)
- piclamilast inhibits the reaction [[1,2-Dimethylhydrazine affects cAMP metabolic process] which results in decreased abundance of Cyclic AMP], in Colon, Intracellular Space (PMID 34627785)
- 1,2-Dimethylhydrazine results in increased cell death in response to oxidative stress, in Colon, Goblet Cells (PMID 33754881)
- epigallocatechin gallate inhibits the reaction [1,2-Dimethylhydrazine results in increased cell death in response to oxidative stress], in Colon, Goblet Cells (PMID 33754881)
- [1,2-Dimethylhydrazine co-treated with Trinitrobenzenesulfonic Acid] affects cell population proliferation, in Colon (PMID 30194994)
- 1,2-Dimethylhydrazine results in increased cell population proliferation, in Colon, Cells (PMID 9484814)
- 1,2-Dimethylhydrazine results in increased cell population proliferation, in Colon (PMID 21427588, 29108773, 29879413)
- 1,2-Dimethylhydrazine results in increased cell population proliferation, in Liver (PMID 16208626, 32387197)
- 1,2-Dimethylhydrazine results in increased cell population proliferation, in Colon, Mast Cells (PMID 24740923)
- [1,2-Dimethylhydrazine results in increased expression of PCNA protein] which results in increased cell population proliferation, in Colon (PMID 34627785)
- asiatic acid inhibits the reaction [1,2-Dimethylhydrazine results in increased cell population proliferation], in Colon (PMID 29108773)
- Aspirin promotes the reaction [1,2-Dimethylhydrazine results in increased cell population proliferation], in Colon, Cells (PMID 9484814)
- Diclofenac inhibits the reaction [1,2-Dimethylhydrazine results in increased cell population proliferation], in Colon (PMID 21427588)
- p-coumaric acid inhibits the reaction [1,2-Dimethylhydrazine results in increased cell population proliferation], in Colon (PMID 29879413)
- piclamilast inhibits the reaction [[1,2-Dimethylhydrazine results in increased expression of PCNA protein] which results in increased cell population proliferation], in Colon (PMID 34627785)
- Plant Preparations affects the reaction [[1,2-Dimethylhydrazine co-treated with Trinitrobenzenesulfonic Acid] affects cell population proliferation], in Colon (PMID 30194994)
- Silybin inhibits the reaction [1,2-Dimethylhydrazine results in increased cell population proliferation], in Colon, Mast Cells (PMID 24740923)
- Sodium Salicylate promotes the reaction [1,2-Dimethylhydrazine results in increased cell population proliferation], in Colon, Cells (PMID 9484814)
- 1,2-Dimethylhydrazine results in decreased cell redox homeostasis, in Colon, Intestinal Mucosa (PMID 35567572)
- [1,2-Dimethylhydrazine results in decreased cell redox homeostasis] which results in decreased abundance of Antioxidants, in Colon, Intestinal Mucosa (PMID 35567572)
- hesperetin inhibits the reaction [1,2-Dimethylhydrazine results in decreased cell redox homeostasis], in Colon, Intestinal Mucosa (PMID 35567572)
- hesperetin inhibits the reaction [[1,2-Dimethylhydrazine results in decreased cell redox homeostasis] which results in decreased abundance of Antioxidants], in Colon, Intestinal Mucosa (PMID 35567572)
- 1,2-Dimethylhydrazine results in increased cellular response to DNA damage stimulus, in Blood (PMID 32387197)
- 1,2-Dimethylhydrazine results in increased cellular response to DNA damage stimulus, in Colon, Epithelial Cells (PMID 32387197)
- [1,2-Dimethylhydrazine results in increased cellular response to DNA damage stimulus] which results in increased expression of H2AX protein, in Colon, Epithelial Cells (PMID 32387197)
- 1,2-Dimethylhydrazine results in increased cytochrome-b5 reductase activity, acting on NAD(P)H, in Liver (PMID 29108773)
- 1,2-Dimethylhydrazine results in increased cytochrome-b5 reductase activity, acting on NAD(P)H, in Colon (PMID 29108773)
- asiatic acid inhibits the reaction [1,2-Dimethylhydrazine results in increased cytochrome-b5 reductase activity, acting on NAD(P)H], in Liver (PMID 29108773)
- asiatic acid inhibits the reaction [1,2-Dimethylhydrazine results in increased cytochrome-b5 reductase activity, acting on NAD(P)H], in Colon (PMID 29108773)
- 1,2-Dimethylhydrazine results in increased detection of oxidative stress, in Colon (PMID 33754881)
- [1,2-Dimethylhydrazine results in increased detection of oxidative stress] which results in increased abundance of Malondialdehyde, in Colon (PMID 33754881)
- epigallocatechin gallate inhibits the reaction [[1,2-Dimethylhydrazine results in increased detection of oxidative stress] which results in increased abundance of Malondialdehyde], in Colon (PMID 33754881)
- [Fluorouracil co-treated with Leucovorin co-treated with 1,2-Dimethylhydrazine] results in increased detection of oxidative stress, in Colon (PMID 32524861)
- [[Fluorouracil co-treated with Leucovorin co-treated with 1,2-Dimethylhydrazine] results in increased detection of oxidative stress] which results in increased abundance of Malondialdehyde, in Colon (PMID 32524861)
- [[Fluorouracil co-treated with Leucovorin co-treated with 1,2-Dimethylhydrazine] results in increased detection of oxidative stress] which results in increased protein oxidation, in Colon (PMID 32524861)
- 1,2-Dimethylhydrazine results in decreased glucuronosyltransferase activity, in Colon (PMID 29108773)
- 1,2-Dimethylhydrazine results in decreased glucuronosyltransferase activity, in Liver (PMID 29108773)
- asiatic acid inhibits the reaction [1,2-Dimethylhydrazine results in decreased glucuronosyltransferase activity], in Colon (PMID 29108773)
- asiatic acid inhibits the reaction [1,2-Dimethylhydrazine results in decreased glucuronosyltransferase activity], in Liver (PMID 29108773)
- 1,2-Dimethylhydrazine affects glutathione metabolic process, in Colon (PMID 31925992, 33754881, 34627785)
- [1,2-Dimethylhydrazine affects glutathione metabolic process] which results in decreased abundance of Glutathione, in Colon (PMID 31925992, 33754881, 34627785)
- 1,2-Dimethylhydrazine results in increased glutathione metabolic process, in Colon, Intestinal Mucosa (PMID 35567572)
- [1,2-Dimethylhydrazine results in increased glutathione metabolic process] which results in decreased abundance of Glutathione, in Colon, Intestinal Mucosa (PMID 35567572)
- epigallocatechin gallate inhibits the reaction [[1,2-Dimethylhydrazine affects glutathione metabolic process] which results in decreased abundance of Glutathione], in Colon (PMID 33754881)
- Gallic Acid inhibits the reaction [[1,2-Dimethylhydrazine affects glutathione metabolic process] which results in decreased abundance of Glutathione], in Colon (PMID 31925992)
- hesperetin inhibits the reaction [1,2-Dimethylhydrazine results in increased glutathione metabolic process], in Colon, Intestinal Mucosa (PMID 35567572)
- hesperetin inhibits the reaction [[1,2-Dimethylhydrazine results in increased glutathione metabolic process] which results in decreased abundance of Glutathione], in Colon, Intestinal Mucosa (PMID 35567572)
- piclamilast inhibits the reaction [[1,2-Dimethylhydrazine affects glutathione metabolic process] which results in decreased abundance of Glutathione], in Colon (PMID 34627785)
- 1,2-Dimethylhydrazine results in decreased glutathione peroxidase activity, in Colon (PMID 31925992, 32387197, 33754881)
- 1,2-Dimethylhydrazine results in decreased glutathione peroxidase activity, in Liver (PMID 32387197)
- epigallocatechin gallate inhibits the reaction [1,2-Dimethylhydrazine results in decreased glutathione peroxidase activity], in Colon (PMID 33754881)
- Gallic Acid inhibits the reaction [1,2-Dimethylhydrazine results in decreased glutathione peroxidase activity], in Colon (PMID 31925992)
- piclamilast inhibits the reaction [1,2-Dimethylhydrazine results in decreased glutathione peroxidase activity], in Colon (PMID 34627785)
- 1,2-Dimethylhydrazine results in decreased glutathione transferase activity, in Colon (PMID 29108773, 31925992, 33754881)
- 1,2-Dimethylhydrazine results in decreased glutathione transferase activity, in Liver (PMID 29108773)
- [1,2-Dimethylhydrazine results in increased negative regulation of transferase activity] which results in decreased glutathione transferase activity, in Colon, Intestinal Mucosa (PMID 35567572)
- asiatic acid inhibits the reaction [1,2-Dimethylhydrazine results in decreased glutathione transferase activity], in Colon (PMID 29108773)
- asiatic acid inhibits the reaction [1,2-Dimethylhydrazine results in decreased glutathione transferase activity], in Liver (PMID 29108773)
- epigallocatechin gallate inhibits the reaction [1,2-Dimethylhydrazine results in decreased glutathione transferase activity], in Colon (PMID 33754881)
- Gallic Acid inhibits the reaction [1,2-Dimethylhydrazine results in decreased glutathione transferase activity], in Colon (PMID 31925992)
- hesperetin inhibits the reaction [[1,2-Dimethylhydrazine results in increased negative regulation of transferase activity] which results in decreased glutathione transferase activity], in Colon, Intestinal Mucosa (PMID 35567572)
- 1,2-Dimethylhydrazine results in increased inflammatory response, in Colon (PMID 31925992, 32387197)
- 1,2-Dimethylhydrazine results in increased inflammatory response, in Liver (PMID 32387197)
- Gallic Acid inhibits the reaction [1,2-Dimethylhydrazine results in increased inflammatory response], in Colon (PMID 31925992)
- 1,2-Dimethylhydrazine results in increased leukocyte migration involved in inflammatory response, in Colon (PMID 33754881)
- epigallocatechin gallate inhibits the reaction [1,2-Dimethylhydrazine results in increased leukocyte migration involved in inflammatory response], in Colon (PMID 33754881)
- 1,2-Dimethylhydrazine affects lipid catabolic process, in Colon (PMID 31925992, 32387197, 34627785)
- 1,2-Dimethylhydrazine affects lipid catabolic process, in Liver (PMID 32387197)
- [1,2-Dimethylhydrazine affects lipid catabolic process] which results in increased abundance of Lipid Peroxides, in Colon (PMID 32387197)
- [1,2-Dimethylhydrazine affects lipid catabolic process] which results in increased abundance of Lipid Peroxides, in Liver (PMID 32387197)
- [1,2-Dimethylhydrazine affects lipid catabolic process] which results in increased abundance of Malondialdehyde, in Colon (PMID 31925992)
- [1,2-Dimethylhydrazine affects lipid catabolic process] which results in increased abundance of Thiobarbituric Acid Reactive Substances, in Colon (PMID 34627785)
- Gallic Acid inhibits the reaction [[1,2-Dimethylhydrazine affects lipid catabolic process] which results in increased abundance of Malondialdehyde], in Colon (PMID 31925992)
- [Hemin co-treated with indole-3-carbinol co-treated with 1,2-Dimethylhydrazine] affects lipid catabolic process (PMID 29269057)
- piclamilast inhibits the reaction [[1,2-Dimethylhydrazine affects lipid catabolic process] which results in increased abundance of Thiobarbituric Acid Reactive Substances], in Colon (PMID 34627785)
- 1,2-Dimethylhydrazine results in increased lipid oxidation, in Colon (PMID 29999212, 30720227, 33754881)
- 1,2-Dimethylhydrazine results in increased lipid oxidation, in Serum (PMID 29999212)
- 1,2-Dimethylhydrazine results in increased lipid oxidation, in Colon, Intestinal Mucosa (PMID 35567572)
- [1,2-Dimethylhydrazine results in increased lipid oxidation] which results in increased abundance of Malondialdehyde, in Colon (PMID 30720227, 33754881)
- [1,2-Dimethylhydrazine results in increased lipid oxidation] which results in increased abundance of Malondialdehyde, in Colon, Intestinal Mucosa (PMID 35567572)
- [1,2-Dimethylhydrazine results in increased lipid oxidation] which results in increased abundance of Thiobarbituric Acid Reactive Substances, in Serum (PMID 29999212)
- [1,2-Dimethylhydrazine results in increased lipid oxidation] which results in increased abundance of Thiobarbituric Acid Reactive Substances, in Colon (PMID 29999212)
- epigallocatechin gallate inhibits the reaction [[1,2-Dimethylhydrazine results in increased lipid oxidation] which results in increased abundance of Malondialdehyde], in Colon (PMID 33754881)
- epigallocatechin gallate promotes the reaction [Sulindac inhibits the reaction [1,2-Dimethylhydrazine results in increased lipid oxidation]], in Serum (PMID 29999212)
- epigallocatechin gallate promotes the reaction [Sulindac inhibits the reaction [1,2-Dimethylhydrazine results in increased lipid oxidation]], in Colon (PMID 29999212)
- epigallocatechin gallate promotes the reaction [Sulindac inhibits the reaction [[1,2-Dimethylhydrazine results in increased lipid oxidation] which results in increased abundance of Thiobarbituric Acid Reactive Substances]], in Serum (PMID 29999212)
- epigallocatechin gallate promotes the reaction [Sulindac inhibits the reaction [[1,2-Dimethylhydrazine results in increased lipid oxidation] which results in increased abundance of Thiobarbituric Acid Reactive Substances]], in Colon (PMID 29999212)
- hesperetin inhibits the reaction [1,2-Dimethylhydrazine results in increased lipid oxidation], in Colon, Intestinal Mucosa (PMID 35567572)
- hesperetin inhibits the reaction [[1,2-Dimethylhydrazine results in increased lipid oxidation] which results in increased abundance of Malondialdehyde], in Colon, Intestinal Mucosa (PMID 35567572)
- kaempferol promotes the reaction [Sulindac inhibits the reaction [1,2-Dimethylhydrazine results in increased lipid oxidation]], in Serum (PMID 29999212)
- kaempferol promotes the reaction [Sulindac inhibits the reaction [[1,2-Dimethylhydrazine results in increased lipid oxidation] which results in increased abundance of Thiobarbituric Acid Reactive Substances]], in Serum (PMID 29999212)
- Sulindac inhibits the reaction [1,2-Dimethylhydrazine results in increased lipid oxidation], in Serum (PMID 29999212)
- Sulindac inhibits the reaction [1,2-Dimethylhydrazine results in increased lipid oxidation], in Colon (PMID 29999212)
- Sulindac inhibits the reaction [[1,2-Dimethylhydrazine results in increased lipid oxidation] which results in increased abundance of Thiobarbituric Acid Reactive Substances], in Serum (PMID 29999212)
- Sulindac inhibits the reaction [[1,2-Dimethylhydrazine results in increased lipid oxidation] which results in increased abundance of Thiobarbituric Acid Reactive Substances], in Colon (PMID 29999212)
- zingerone inhibits the reaction [1,2-Dimethylhydrazine results in increased lipid oxidation], in Colon (PMID 30720227)
- zingerone inhibits the reaction [[1,2-Dimethylhydrazine results in increased lipid oxidation] which results in increased abundance of Malondialdehyde], in Colon (PMID 30720227)
- 1,2-Dimethylhydrazine results in decreased mucus layer, in Colon (PMID 31925992)
- Gallic Acid inhibits the reaction [1,2-Dimethylhydrazine results in decreased mucus layer], in Colon (PMID 31925992)
- 1,2-Dimethylhydrazine affects mucus secretion, in Colon, Intestinal Mucosa (PMID 35567572)
- hesperetin inhibits the reaction [1,2-Dimethylhydrazine affects mucus secretion], in Colon, Intestinal Mucosa (PMID 35567572)
- 1,2-Dimethylhydrazine results in increased negative regulation of glutathione peroxidase activity, in Colon, Intestinal Mucosa (PMID 35567572)
- hesperetin inhibits the reaction [1,2-Dimethylhydrazine results in increased negative regulation of glutathione peroxidase activity], in Colon, Intestinal Mucosa (PMID 35567572)
- 1,2-Dimethylhydrazine results in increased negative regulation of mucus secretion, in Colon (PMID 30720227)
- zingerone inhibits the reaction [1,2-Dimethylhydrazine results in increased negative regulation of mucus secretion], in Colon (PMID 30720227)
- 1,2-Dimethylhydrazine results in increased negative regulation of superoxide dismutase activity, in Colon, Intestinal Mucosa (PMID 35567572)
- hesperetin inhibits the reaction [1,2-Dimethylhydrazine results in increased negative regulation of superoxide dismutase activity], in Colon, Intestinal Mucosa (PMID 35567572)
- 1,2-Dimethylhydrazine results in increased negative regulation of transferase activity, in Colon, Intestinal Mucosa (PMID 35567572)
- hesperetin inhibits the reaction [1,2-Dimethylhydrazine results in increased negative regulation of transferase activity], in Colon, Intestinal Mucosa (PMID 35567572)
- [Fluorouracil co-treated with Leucovorin co-treated with 1,2-Dimethylhydrazine] results in increased pH reduction, in Colon (PMID 32524861)
- 1,2-Dimethylhydrazine results in increased positive regulation of cell population proliferation, in Colon, Intestinal Mucosa (PMID 29155087)
- Capsaicin inhibits the reaction [1,2-Dimethylhydrazine results in increased positive regulation of cell population proliferation], in Colon, Intestinal Mucosa (PMID 29155087)
- 1,2-Dimethylhydrazine results in increased positive regulation of cellular extravasation, in Colon, Leukocytes (PMID 29999212)
- 1,2-Dimethylhydrazine results in increased positive regulation of cellular extravasation, in Colon, Intestinal Mucosa, Leukocytes (PMID 35567572)
- epigallocatechin gallate promotes the reaction [Sulindac inhibits the reaction [1,2-Dimethylhydrazine results in increased positive regulation of cellular extravasation]], in Colon, Leukocytes (PMID 29999212)
- hesperetin inhibits the reaction [1,2-Dimethylhydrazine results in increased positive regulation of cellular extravasation], in Colon, Intestinal Mucosa, Leukocytes (PMID 35567572)
- kaempferol promotes the reaction [Sulindac inhibits the reaction [1,2-Dimethylhydrazine results in increased positive regulation of cellular extravasation]], in Colon, Leukocytes (PMID 29999212)
- Sulindac inhibits the reaction [1,2-Dimethylhydrazine results in increased positive regulation of cellular extravasation], in Colon, Leukocytes (PMID 29999212)
- 1,2-Dimethylhydrazine results in increased positive regulation of cytolysis, in Colon, Goblet Cells (PMID 35567572)
- hesperetin inhibits the reaction [1,2-Dimethylhydrazine results in increased positive regulation of cytolysis], in Colon, Goblet Cells (PMID 35567572)
- [bisphenol A co-treated with 1,2-Dimethylhydrazine] results in increased positive regulation of inflammatory response, in Liver (PMID 39788208)
- Dietary Fats promotes the reaction [[bisphenol A co-treated with 1,2-Dimethylhydrazine] results in increased positive regulation of inflammatory response], in Liver (PMID 39788208)
- 1,2-Dimethylhydrazine results in increased positive regulation of nitric oxide biosynthetic process, in Colon (PMID 29999212)
- epigallocatechin gallate promotes the reaction [Sulindac inhibits the reaction [1,2-Dimethylhydrazine results in increased positive regulation of nitric oxide biosynthetic process]], in Colon (PMID 29999212)
- Sulindac inhibits the reaction [1,2-Dimethylhydrazine results in increased positive regulation of nitric oxide biosynthetic process], in Colon (PMID 29999212)
- 1,2-Dimethylhydrazine results in increased positive regulation of reactive oxygen species biosynthetic process, in Colon (PMID 30720227)
- zingerone inhibits the reaction [1,2-Dimethylhydrazine results in increased positive regulation of reactive oxygen species biosynthetic process], in Colon (PMID 30720227)
- [Fluorouracil co-treated with Leucovorin co-treated with 1,2-Dimethylhydrazine] affects regulation of heart rate, in Heart (PMID 32524861)
- 1,2-Dimethylhydrazine affects regulation of mitochondrial membrane potential, in Colon (PMID 21427588)
- Diclofenac affects the reaction [1,2-Dimethylhydrazine affects regulation of mitochondrial membrane potential], in Colon (PMID 21427588)
- [bisphenol A co-treated with 1,2-Dimethylhydrazine] results in increased regulation of plasma lipoprotein particle levels, in Blood, Serum (PMID 39788208)
- 1,2-Dimethylhydrazine results in decreased response to oxidative stress, in Colon (PMID 21427588)
- Diclofenac inhibits the reaction [1,2-Dimethylhydrazine results in decreased response to oxidative stress], in Colon (PMID 21427588)
- [Sulindac results in decreased response to toxic substance] which results in decreased susceptibility to 1,2-Dimethylhydrazine, in Colon (PMID 29999212)
- 1,2-Dimethylhydrazine results in decreased superoxide dismutase activity, in Colon (PMID 32387197, 33754881)
- 1,2-Dimethylhydrazine results in decreased superoxide dismutase activity, in Liver (PMID 32387197)
- epigallocatechin gallate inhibits the reaction [1,2-Dimethylhydrazine results in decreased superoxide dismutase activity], in Colon (PMID 33754881)
- 1,2-Dimethylhydrazine affects zinc ion homeostasis, in Intestine, Large (PMID 28169244)
- [1,2-Dimethylhydrazine affects zinc ion homeostasis] which results in decreased abundance of Zinc, in Intestine, Large (PMID 28169244)
